KEGG pathway: Alanine, aspartate and glutamate metabolism

48 reactions in ModelSEED biochemistry, ordered through shared intermediates.

1. rxn00113 | Carbon-dioxide:ammonia ligase (ADP-forming,carbamate-phosphorylating) | H2O + 2 ATP + CO2 + NH3 <=> 2 ADP + Phosphate + 3 H+ + Carbamoylphosphate | EC 6.3.4.16, 6.3.4.16-
2. rxn01018 | carbamoyl-phosphate:L-aspartate carbamoyltransferase | L-Aspartate + Carbamoylphosphate <=> Phosphate + H+ + N-Carbamoyl-L-aspartate | EC 2.1.3.2; dG'0 -5.2 +/- 0.0 kcal/mol (openTECR)
3. rxn00341 | N-Carbamoyl-L-aspartate amidohydrolase | H2O + 2 H+ + N-Carbamoyl-L-aspartate => CO2 + NH3 + L-Aspartate | EC 3.5.1.7
4. rxn00260 | L-Aspartate:2-oxoglutarate aminotransferase | 2-Oxoglutarate + L-Aspartate <=> L-Glutamate + Oxaloacetate | EC 2.6.1.1; dG'0 1.1 +/- 0.1 kcal/mol (openTECR)
5. rxn00069 | L-glutamate:NAD+ oxidoreductase (transaminating) | NAD + 2 L-Glutamate <=> NADH + 2-Oxoglutarate + L-Glutamine + H+ | EC 1.4.1.14; dG'0 11.6 +/- 1.6 kcal/mol (dGPredictor)
6. rxn00189 | L-Glutamine amidohydrolase | H2O + L-Glutamine => NH3 + L-Glutamate | EC 3.5.1.2, 3.5.1.38, 6.3.5.4, 6.3.5.5; dG'0 -4.0 +/- 0.0 kcal/mol (openTECR)
7. rxn00085 | L-Glutamate:NADP+ oxidoreductase (transaminating) | NADP + 2 L-Glutamate <=> NADPH + 2-Oxoglutarate + L-Glutamine + H+ | EC 1.4.1.13; dG'0 11.6 +/- 1.6 kcal/mol (dGPredictor)
8. rxn00191 | L-Alanine:2-oxoglutarate aminotransferase | 2-Oxoglutarate + L-Alanine <=> Pyruvate + L-Glutamate | EC 2.6.1.2; dG'0 0.2 +/- 0.2 kcal/mol (openTECR)
9. rxn00182 | L-glutamate:NAD+ oxidoreductase (deaminating) | H2O + NAD + L-Glutamate <=> NADH + NH3 + 2-Oxoglutarate + H+ | EC 1.4.1.2, 1.4.1.3, 1.4.1.4; dG'0 8.2 +/- 1.5 kcal/mol (openTECR)
10. rxn01204 | 4-aminobutanoate:2-oxoglutarate aminotransferase | 2-Oxoglutarate + GABA <=> L-Glutamate + 4-Oxobutanoate | EC 2.6.1.19; dG'0 1.6 +/- 0.6 kcal/mol (openTECR)
11. rxn00184 | L-Glutamate:NADP+ oxidoreductase (deaminating) | H2O + NADP + L-Glutamate <=> NADPH + NH3 + 2-Oxoglutarate + H+ | EC 1.4.1.3, 1.4.1.4; dG'0 8.4 +/- 0.6 kcal/mol (openTECR)
12. rxn00200 | 2-oxoglutaramate amidohydrolase | H2O + 2-Oxoglutaramate <=> NH3 + 2-Oxoglutarate | EC 3.5.1.-, 3.5.1.111, 3.5.1.3; dG'0 -1.8 +/- 0.6 kcal/mol (eQuilibrator)
13. rxn00503 | (S)-1-pyrroline-5-carboxylate:NAD+ oxidoreductase | 2 H2O + NAD + 1-Pyrroline-5-carboxylate => NADH + L-Glutamate + H+ | EC 1.5.1.12
14. rxn00187 | L-Glutamate:ammonia ligase (ADP-forming) | ATP + NH3 + L-Glutamate <=> ADP + Phosphate + L-Glutamine + H+ | EC 6.3.1.2; dG'0 -4.1 +/- 0.6 kcal/mol (openTECR)
15. rxn00414 | hydrogen-carbonate:L-glutamine amido-ligase (ADP-forming, carbamate-phosphorylating) | H2O + 2 ATP + L-Glutamine + H2CO3 <=> 2 ADP + Phosphate + L-Glutamate + 2 H+ + Carbamoylphosphate | EC 6.3.5.5; dG'0 -4.0 +/- 2.0 kcal/mol (dGPredictor)
16. rxn00194 | L-glutamate 1-carboxy-lyase (4-aminobutanoate-forming) | L-Glutamate + H+ => CO2 + GABA | EC 4.1.1.15; dG'0 -3.1 +/- 1.0 kcal/mol (Group contribution)
17. rxn24212 | 4-aminobutyrate transaminase (pyruvate dependent) | Pyruvate + GABA <=> L-Alanine + 4-Oxobutanoate | EC 2.6.1.-, 2.6.1.19, 2.6.1.96; dG'0 1.5 +/- 0.4 kcal/mol (eQuilibrator)
18. rxn00272 | L-Alanine:glyoxylate aminotransferase | L-Alanine + Glyoxalate <=> Pyruvate + Glycine | EC 2.6.1.44; dG'0 -1.8 +/- 0.4 kcal/mol (eQuilibrator)
19. rxn00415 | L-Glutamine:pyruvate aminotransferase | Pyruvate + L-Glutamine <=> L-Alanine + 2-Oxoglutaramate | EC 2.6.1.15; dG'0 -3.6 +/- 0.0 kcal/mol (openTECR)
20. rxn00278 | L-Alanine:NAD+ oxidoreductase (deaminating) | H2O + NAD + L-Alanine <=> NADH + NH3 + Pyruvate + H+ | EC 1.4.1.1; dG'0 5.8 +/- 0.9 kcal/mol (openTECR)
21. rxn00282 | L-alanine:oxaloacetate aminotransferase | Oxaloacetate + L-Alanine <=> Pyruvate + L-Aspartate | EC 2.6.1.12; dG'0 2.5 +/- 0.2 kcal/mol (eQuilibrator)
22. rxn00262 | L-Aspartic acid:oxygen oxidoreductase (deaminating) | H2O + O2 + L-Aspartate => NH3 + H2O2 + Oxaloacetate | EC 1.4.3.16, 1.4.3.2; dG'0 -23.0 +/- 1.0 kcal/mol (Group contribution)
23. rxn00504 | (S)-1-pyrroline-5-carboxylate:NADP+ oxidoreductase | 2 H2O + NADP + 1-Pyrroline-5-carboxylate => NADPH + L-Glutamate + H+ | EC 1.5.1.12
24. rxn40419 | citrate:L-glutamate ligase (ADP-forming) | ATP + L-Glutamate + Citrate <=> ADP + Phosphate + H+ + beta-Citryl-L-glutamate | EC 6.3.1.17
25. rxn00254 | 2-oxosuccinamate amidohydrolase | H2O + 2-Oxosuccinamate => NH3 + Oxaloacetate | EC 3.5.1.-, 3.5.1.3; dG'0 -5.5 +/- 0.7 kcal/mol (eQuilibrator)
26. rxn00263 | D-Aspartate:oxygen oxidoreductase (deaminating) | H2O + O2 + D-Aspartate => NH3 + H2O2 + Oxaloacetate | EC 1.4.3.1, 1.4.3.15; dG'0 -23.0 +/- 1.0 kcal/mol (Group contribution)
27. rxn00279 | L-aspartate 4-carboxy-lyase (L-alanine-forming) | L-Aspartate + H+ => CO2 + L-Alanine | EC 4.1.1.12; dG'0 -4.9 +/- 0.9 kcal/mol (Group contribution)
28. rxn00340 | L-aspartate:ammonia ligase (AMP-forming) | ATP + NH3 + L-Aspartate <=> PPi + AMP + H+ + L-Asparagine | EC 6.3.1.1, 6.3.5.4
29. rxn00342 | L-Asparagine amidohydrolase | H2O + L-Asparagine <=> NH3 + L-Aspartate | EC 3.5.1.1, 3.5.1.38
30. rxn00344 | Acetyl-CoA:L-aspartate N-acetyltransferase | Acetyl-CoA + L-Aspartate <=> CoA + H+ + N-Acetyl-L-aspartate | EC 2.3.1.17; dG'0 -4.6 +/- 0.7 kcal/mol (eQuilibrator)
31. rxn00345 | N-Acetyl-L-aspartate amidohydrolase | H2O + N-Acetyl-L-aspartate <=> Acetate + L-Aspartate | EC 3.5.1.15; dG'0 -2.5 +/- 0.7 kcal/mol (eQuilibrator)
32. rxn00347 | L-Aspartate ammonia-lyase | L-Aspartate <=> NH3 + Fumarate | EC 3.5.1.38, 4.3.1.1; dG'0 3.1 +/- 0.3 kcal/mol (openTECR)
33. rxn00800 | N6-(1,2-dicarboxyethyl)AMP AMP-lyase (fumarate-forming) | Adenylosuccinate <=> AMP + Fumarate | EC 4.3.2.2; dG'0 3.0 +/- 0.2 kcal/mol (openTECR)
34. rxn00802 | 2-(Nomega-L-arginino)succinate arginine-lyase (fumarate-forming) | L-Argininosuccinate <=> L-Arginine + Fumarate | EC 4.3.2.1; dG'0 2.8 +/- 0.0 kcal/mol (openTECR)
35. rxn00348 | aspartate racemase | L-Aspartate <=> D-Aspartate | EC 5.1.1.13; dG'0 0.0 +/- 1.0 kcal/mol (Group contribution)
36. rxn00416 | L-aspartate:L-glutamine amido-ligase (AMP-forming) | H2O + ATP + L-Aspartate + L-Glutamine <=> PPi + AMP + L-Glutamate + H+ + L-Asparagine | EC 6.3.5.4
37. rxn05984 | L-Asparagine:2-oxo-acid aminotransferase | L-Asparagine + 2-Oxo acid <=> 2-Oxosuccinamate + L-Amino acid | EC 2.6.1.14
38. rxn00508 | Succinate-semialdehyde:NAD+ oxidoreductase | H2O + NAD + 4-Oxobutanoate => NADH + Succinate + 2 H+ | EC 1.2.1.16, 1.2.1.24; dG'0 -8.0 +/- 0.7 kcal/mol (eQuilibrator)
39. rxn00509 | Succinate-semialdehyde:NADP+ oxidoreductase | H2O + NADP + 4-Oxobutanoate => NADPH + Succinate + 2 H+ | EC 1.2.1.16, 1.2.1.79; dG'0 -8.0 +/- 0.7 kcal/mol (eQuilibrator)
40. rxn00555 | L-glutamine:D-fructose-6-phosphate isomerase (deaminating) | L-Glutamine + D-fructose-6-phosphate <=> L-Glutamate + D-Glucosamine phosphate | EC 2.6.1.16; dG'0 -4.7 +/- 0.6 kcal/mol (eQuilibrator)
41. rxn40420 | N-acetyl-L-aspartate:L-glutamate ligase (ADP, N-acetyl-L-aspartyl-L-glutamate-forming) | ATP + L-Glutamate + N-Acetyl-L-aspartate <=> ADP + Phosphate + H+ + NAAG | EC 6.3.2.41, 6.3.2.42; dG'0 -3.6 +/- 0.7 kcal/mol (eQuilibrator)
42. rxn40429 | unnamed reaction | H2O + NAAG <=> L-Glutamate + N-Acetyl-L-aspartate | EC 3.4.17.21; dG'0 -2.7 +/- 0.7 kcal/mol (eQuilibrator)
43. rxn40434 | N-acetyl-L-aspartyl-L-glutamate:L-glutamate ligase (ADP, N-acetyl-L-aspartyl-L-glutamyl-L-glutamate-forming) | ATP + L-Glutamate + NAAG <=> ADP + Phosphate + H+ + N-Acetylaspartylglutamylglutamate | dG'0 -4.0 +/- 0.7 kcal/mol (eQuilibrator)
44. rxn40430 | unnamed reaction | H2O + N-Acetylaspartylglutamylglutamate <=> L-Glutamate + NAAG | dG'0 -2.3 +/- 0.7 kcal/mol (eQuilibrator)
45. rxn15064 | L-glutamine:D-fructose-6-phosphate isomerase (deaminating) | L-Glutamine + beta-D-Fructose 6-phosphate <=> L-Glutamate + D-Glucosamine phosphate | EC 2.6.1.16; dG'0 -6.0 +/- 0.7 kcal/mol (eQuilibrator)
46. rxn00790 | 5-phosphoribosylamine:diphosphate phospho-alpha-D-ribosyltransferase (glutamate-amidating) | H2O + L-Glutamine + PRPP => PPi + L-Glutamate + 5-Phosphoribosylamine | EC 2.4.2.14; dG'0 -15.5 +/- 0.7 kcal/mol (eQuilibrator)
47. rxn00838 | IMP:L-aspartate ligase (GDP-forming) | GTP + L-Aspartate + IMP <=> Phosphate + GDP + 2 H+ + Adenylosuccinate | EC 6.3.4.4; dG'0 -0.7 +/- 0.0 kcal/mol (openTECR)
48. rxn01434 | L-Citrulline:L-aspartate ligase (AMP-forming) | ATP + L-Aspartate + Citrulline <=> PPi + AMP + H+ + L-Argininosuccinate | EC 6.3.4.5; dG'0 -1.4 +/- 1.8 kcal/mol (openTECR)